MNXR136751: R08375

Reaction: C80 dolichol diphosphate (MNXM726933) = ditrans,polycis-pentaprenyl diphosphate (MNXM7283)
Not balanced or not checked.
Compounds:
- C80 dolichol diphosphate (MNXM726933; metacycM:CPD-17851), C80H131O7P2, charge -3, SMILES CC(C)=CCC/C(C)=C/CC/C(C)=C/CC/C(C)=C\CC/C(C)=C\CC/C(C)=C\CC/C(C)=C\CC/C(C)=C\CC/C(C)=C\CC/C(C)=C\CC/C(C)=C\CC/C(C)=C\CC/C(C)=C\CC/C(C)=C\CC/C(C)=C\CCC(C)CCOP(=O)([O-])OP(=O)([O-])[O-]
- ditrans,polycis-pentaprenyl diphosphate (MNXM7283; chebi:81086), C25H44O7P2, charge 0, SMILES CC(C)=CCC/C(C)=C/CC/C(C)=C/CC/C(C)=C\CC/C(C)=C\COP(=O)(O)OP(=O)(O)O

The same reaction in each source database:
- ModelSEED rxn11886 (R08375): 2 H+ + Dehydrodolichol diphosphate = Dolichyl diphosphate
